SSK1 (SGD:S000003996)
GO-CAM causal activity model. Organism: Saccharomyces cerevisiae S288C.

Annotated activities:
- SSK1 has mitogen-activated protein kinase kinase kinase binding; input SSK2 [physical interaction: PMID 9482735]
- SSK1 acts in osmosensory signaling via phosphorelay pathway [direct assay: PMID 8808622]
- SSK1 acts in regulation of actin cytoskeleton organization (part of cellular response to acidic pH) [mutant phenotype: PMID 19633059]
- SSK1 has phosphorelay response regulator activity [mutant phenotype: PMID 8183345]
- SSK1 has protein kinase activator activity [mutant phenotype: PMID 9482735]
Other statements:
- SSK1 (located in cytoplasm) [direct assay: PMID 14665464]